MNXR198121: 2-hydroxymuconate-6-semialdehyde hydrolase

Reaction: 2-oxopent-4-enoate (MNXM1364411) + H(+) (MNXM1) + formate (MNXM39) = 2-Hydroxymuconic semialdehyde (MNXM1370982) + H2O (WATER)
Mass and charge balanced.
EC numbers: 3.7.1.9 (2-hydroxymuconate-6-semialdehyde hydrolase)

The same reaction in each source database:
- ModelSEED rxn41021: H2O + 2-Hydroxymuconic semialdehyde = Formate + H+ + (2Z)-2-hydroxypenta-2,4-dienoate
